EC 3.6.1.52: diphosphoinositol-polyphosphate diphosphatase

Reaction catalysed:
- diphospho-myo-inositol polyphosphate + H2O = myo-inositol polyphosphate + phosphate
Other names: diphosphoinositol-polyphosphate phosphohydrolase; DIPP
Comments:
- This enzyme hydrolyzes the diphosphate bond, leaving a phospho group where a diphospho group had been.
- It can also act on bis(adenosine) diphosphate.
Class: Hydrolases (EC 3.-.-.-) > Acting on acid anhydrides (EC 3.6.-.-) > In phosphorus-containing anhydrides (EC 3.6.1.-)
Rhea reactions: 5-diphospho-1D-myo-inositol 1,2,3,4,6-pentakisphosphate + H2O = 1D-myo-inositol hexakisphosphate + phosphate + H(+) (RHEA:22384); 3,5-bis(diphospho)-1D-myo-inositol 1,2,4,6-tetrakisphosphate + H2O = 3-diphospho-1D-myo-inositol 1,2,4,5,6-pentakisphosphate + phosphate + 2 H(+) (RHEA:56312); 5-diphospho-1D-myo-inositol 1,3,4,6-tetrakisphosphate + H2O = 1D-myo-inositol 1,3,4,5,6-pentakisphosphate + phosphate + H(+) (RHEA:59500); 1,5-bis(diphospho)-1D-myo-inositol 2,3,4,6-tetrakisphosphate + H2O = 1-diphospho-1D-myo-inositol 2,3,4,5,6-pentakisphosphate + phosphate + 2 H(+) (RHEA:79699); 6-diphospho-1D-myo-inositol pentakisphosphate + H2O = 1D-myo-inositol hexakisphosphate + phosphate + H(+) (RHEA:79703)
Cofactors recorded on its proteins: Mn(2+) (21), Mg(2+) (17), Zn(2+) (5)

Swiss-Prot proteins (31 in 15 organisms):
- Acanthamoeba polyphaga mimivirus (APMV): MIMI_L375 (Q5UQW2)
- African swine fever virus (isolate Pig/Kenya/KEN-50/1950) (ASFV): Ken-114 (P0C998)
- African swine fever virus (isolate Tick/Malawi/Lil 20-1/1983) (ASFV): Mal-110 (Q65217)
- African swine fever virus (isolate Tick/South Africa/Pretoriuskop Pr4/1996) (ASFV): Pret-114 (P0C996)
- African swine fever virus (isolate Warthog/Namibia/Wart80/1980) (ASFV): War-112 (P0C997)
- African swine fever virus (strain Badajoz 1971 Vero-adapted) (Ba71V) (ASFV): Ba71V-102 (P32092)
- Arabidopsis thaliana (Mouse-ear cress): DSP1 (Q9ZVN4), DSP2 (Q84MD6), DSP3 (Q681Z2), DSP4 (Q940L5), DSP5 (Q9FFD7)
- Bos taurus (Bovine): NUDT11 (Q58CW0), NUDT3 (A2VE79)
- Homo sapiens (Human): NUDT10 (Q8NFP7), NUDT11 (Q96G61), NUDT4B (A0A024RBG1), NUDT3 (O95989), NUDT4 (Q9NZJ9)
- Mus musculus (Mouse): Nudt10 (P0C027), Nudt11 (P0C028), Nudt3 (Q9JI46), Nudt4 (Q8R2U6)
- Oryza sativa subsp. japonica (Rice): DSP1 (Q6K461), DSP2 (Q0DX67)
- Pongo abelii (Sumatran orangutan) (Pongo pygmaeus abelii): NUDT4 (Q5RAF0)
- Rattus norvegicus (Rat): Nudt3 (Q566C7), Nudt4 (Q99MY2)
- Saccharomyces cerevisiae (strain ATCC 204508 / S288c) (Baker's yeast): DDP1 (Q99321), SIW14 (P53965)
- Schizosaccharomyces pombe (strain 972 / ATCC 24843) (Fission yeast): aps1 (Q09790), siw14 (Q9UUF3)
